D-Alanine metabolism in Escherichia coli
Subsystem of Escherichia coli str. B substr. BL21(DE3) (BioModels MODEL2408040002), a genome-scale metabolic model of Escherichia coli. It holds 2 reactions and 4 genes.
The model assigns no subsystems; reactions are grouped by the KEGG pathway of their KEGG reaction, so a group may be only a fragment of its pathway.

- L-Alanine <-> D-Alanine in the cytosol. Alanine racemase (EC 5.1.1.1), encoded by dadX or alr.
- 2 D-Alanine + ATP <-> ADP + D-Alanyl-D-alanine + H+ + Phosphate in the cytosol. D-alanine-D-alanine ligase (reversible) (EC 6.3.2.4), encoded by ddlA or ddlB.